# LHX3 (UniProt B8Q0B9, BMDBP02398)

Organism: Bos taurus
Type: enzyme
General function: Involved in zinc ion binding

## Associated metabolites
Zinc